Hexose metabolism in Pachysolen tannophilus (Yeast)

Class: Carbohydrate metabolism

Member: Bifunctional protein GAL10, gene GAL10, UniProt P40801, EC 5.1.3.2, 5.1.3.3
  UDP-alpha-D-glucose = UDP-alpha-D-galactose [RHEA:22168]
  alpha-D-glucose = beta-D-glucose [RHEA:10264]
  Cofactors: NAD(+)
